MNXR99338: Beta oxidation of long chain fatty acid

Reaction: NADH + acetyl-CoA + (9Z)-octadecenoyl-CoA + H2O2 = C20:1 fatty acyl-coa + CoA + O2 + NAD(+) + H2O
Not balanced or not checked.
Compounds:
- NADH (MNXM10; chebi:57945), C21H27N7O14P2, charge -2, SMILES NC(=O)C1=CN([C@@H]2O[C@H](COP(=O)([O-])OP(=O)([O-])OC[C@H]3O[C@@H](N4C=NC5=C4N=CN=C5N)[C@H](O)[C@@H]3O)[C@@H](O)[C@H]2O)C=CC1
- acetyl-CoA (MNXM1104266; chebi:57288), C23H34N7O17P3S, charge -4, SMILES CC(=O)SCCNC(=O)CCNC(=O)[C@H](O)C(C)(C)COP(=O)([O-])OP(=O)([O-])OC[C@H]1O[C@@H](N2C=NC3=C2N=CN=C3N)[C@H](O)[C@@H]1OP(=O)([O-])[O-]
- (9Z)-octadecenoyl-CoA (MNXM1364155; chebi:57387), C39H64N7O17P3S, charge -4, SMILES CCCCCCCC/C=C\CCCCCCCC(=O)SCCNC(=O)CCNC(=O)[C@H](O)C(C)(C)COP(=O)([O-])OP(=O)([O-])OC[C@H]1O[C@@H](N2C=NC3=C2N=CN=C3N)[C@H](O)[C@@H]1OP(=O)([O-])[O-]
- H2O2 (MNXM732620; chebi:16240), H2O2, charge 0, SMILES [H]OO[H]
- C20:1 fatty acyl-coa (MNXM164619; biggM:c201coa)
- CoA (MNXM727276; chebi:57287), C21H32N7O16P3S, charge -4, SMILES CC(C)(COP(=O)([O-])OP(=O)([O-])OC[C@H]1O[C@@H](N2C=NC3=C2N=CN=C3N)[C@H](O)[C@@H]1OP(=O)([O-])[O-])[C@@H](O)C(=O)NCCC(=O)NCCS
- O2 (MNXM735438; chebi:15379), O2, charge 0, SMILES O=O
- NAD(+) (MNXM8; chebi:57540), C21H26N7O14P2, charge -1, SMILES NC(=O)C1=CC=C[N+]([C@@H]2O[C@H](COP(=O)([O-])OP(=O)([O-])OC[C@H]3O[C@@H](N4C=NC5=C4N=CN=C5N)[C@H](O)[C@@H]3O)[C@@H](O)[C@H]2O)=C1
- H2O (WATER; mnx:WATER), H2O, charge 0, SMILES [H]O[H]

The same reaction in each source database:
- BiGG FAOXC201181x (Beta oxidation of long chain fatty acid): Acetyl-CoA + Hydrogen peroxide + H+ + Nicotinamide adenine dinucleotide - reduced + Octadecenoyl-CoA (n-C18:1CoA) = Coenzyme A + H2O H2O + Nicotinamide adenine dinucleotide + O2 O2 + C20:1 fatty acyl-coa
